Pathway figure: A schematic model of GC development
Paper: Helicobacter pylori promotes gastric epithelial cell survival through the PLK1/PI3K/Akt pathway. Wenting Xu, et al. Onco Targets Ther. 2018;11:5703-5713. PMC6140703, F8
Possible Homo sapiens genes, matched automatically to the figure's text: PLK1, BAD, CCND1

Caption: A schematic model of GC development. Helicobacter pylori promotes gastric epithelial cell survival through the PLK1/PI3K/Akt pathway.Abbreviation: GC, gastric cancer.
